Schematic illustration of the TRPA1(A) activation mechanism in response to solar UV irradiation
Nucleophile sensitivity of Drosophila TRPA1 underlies light-induced feeding deterrence. Eun Jo Du, et al. eLife. 2016;5:e18425. PMC5068967, F8

Solar irradiation inflict both electrophilicity and nucleophilicity in the cytosol. The two opposing characteristics of radicals were sensed by two distinct domains of TRPA1(A). Electrophilicity is often neutralized by the cytosolic reducing power, but nucleophilicity is not interfered with. C and R in the circles respectively represent cysteine and arginine critical for each activation pathway. Chevrons depict amphiphilicity of free radicals with two opposing ends.DOI: http://dx.doi.org/10.7554/eLife.18425.025
